Pathway figure: De Novo Mutations in Moderate or Severe Intellectual Disability
Paper: De Novo Mutations in Moderate or Severe Intellectual Disability. Fadi F. Hamdan, et al. PLoS Genet. 2014 Oct;10(10):e1004772. PMC4214635, Figure 2
Text mining of the figure suggests these Homo sapiens genes: CDKL5, MECP2, NEDD4L, BCORL1, NACC1, YY1, DDX3X, VPS4A, TUBA1A, LRP2, TCF4, SYNCRIP, CTNNB1, PPP2R5D, HNRNPU, EGR1, ASH1L, STAG1, ALG13, PPP2R2B, TRIO, GRIN2A, GRIN1, KIF5C, GRIN2B, DNM1, SMC1A, DYNC1H1, LRP1, FLNA, RYR2, CAMK2G, CACNG2, NAA10, SPTAN1, PPP1CB, SCN2A, GFPT2, GRIA1, WDR33, SYNGAP1, SETBP1, KCNQ2, CACNA1A, ANK3, MYH10, SHANK3, EPB41L1, GIT1, KIF1A, KCNQ3, SET, PDHA1

Caption: The Query genes included those listed in from this study (in bold) and known and candidate ID genes reported with predicted-damaging DNMs from other studies (). Known ID genes are in red. The resulting network of 38 interconnected proteins was found to be enriched for proteins whose Gene Ontology molecular functions are implicated in the glutamate receptor signalling pathway (GRIN1, GRIN2A, GRIN2B, GRIA1, CACNG2, SHANK3; FDR q-value = 7.04e-6).
